Reaction: 3 GDP (MNXM1103285) + Mannose capped hexa arabinofuranoside (MNXM7514) = 3 GDP-alpha-D-mannose (MNXM1104188) + Hexa arabinofuranoside (MNXM7419)
Not balanced or not checked.
Compounds:
- GDP (MNXM1103285; chebi:58189), C10H12N5O11P2, charge -3, SMILES NC1=NC2=C(N=CN2[C@@H]2O[C@H](COP(=O)([O-])OP(=O)([O-])[O-])[C@@H](O)[C@H]2O)C(=O)N1
- Mannose capped hexa arabinofuranoside (MNXM7514; biggM:mharab__D)
- GDP-alpha-D-mannose (MNXM1104188; chebi:57527), C16H23N5O16P2, charge -2, SMILES NC1=NC2=C(N=CN2[C@@H]2O[C@H](COP(=O)([O-])OP(=O)([O-])O[C@H]3O[C@H](CO)[C@@H](O)[C@H](O)[C@@H]3O)[C@@H](O)[C@H]2O)C(=O)N1
- Hexa arabinofuranoside (MNXM7419; biggM:harab__D)

The same reaction in each source database:
- BiGG: 3 GDP C10H12N5O11P2 + 3 H+ + Mannose capped hexa arabinofuranoside = 3 GDP-D-mannose + Hexa arabinofuranoside
- ModelSEED: 3 GDP-mannose + hexa arabinofuranoside = 3 GDP + mannose capped hexa arabinofuranoside

Names: gdp mannosyl phosphate transferase; GMT2

Source identifiers: BiGG GMT2, ModelSEED rxn10686
MetaNetX MNXR145105
